# Tryptophan--tRNA ligase, mitochondrial (WARS2, UniProt Q9UGM6)

Organism: Homo sapiens
EC: 6.1.1.2

## Reactions catalysed
Adenosine triphosphate + L-Tryptophan + tRNA(Trp) => Adenosine monophosphate + Pyrophosphate + L-Tryptophyl-tRNA(Trp)